attachment invasion locus protein
KEGG ortholog K16078
Symbol: ail

[Functional classification]
KEGG Orthology (KO) > Brite Hierarchies > Protein families: signaling and cellular processes > Transporters
Transporters > Other transporters > Pores ion channels

[Cross-references]
COG: COG3637
TC: 1.B.6.2.2

[References]
Pederson KJ et al. The ClpP protein, a subunit of the Clp protease, modulates ail gene expression in Yersinia enterocolitica. Mol Microbiol 26:99-107 (1997) PMID:9383193
Heffernan EJ et al. Specificity of the complement resistance and cell association phenotypes encoded by the outer membrane protein genes rck from Salmonella typhimurium and ail from Yersinia enterocolitica. Infect Immun 62:5183-6 (1994) PMID:7927803
Yamashita S et al. Structural insights into Ail-mediated adhesion in Yersinia pestis. Structure 19:1672-82 (2011) doi:10.1016/j.str.2011.08.010
